# SARS-CoV-2 Spike - human ACE2-SLC6A19 complex
Organism: Severe acute respiratory syndrome coronavirus 2
Complex Portal accession: CPX-5684
Assembly: Heterodecamer

Internalised SARS-CoV-2 coronavirus Spike - human receptor ACE2 complex binds amino acid transporter SLC6A19 (B0AT1). SLC6A19 may play a regulatory role for the enteric infections of some coronaviruses.

Gene Ontology: viral life cycle (GO:0019058)

Components:
- the complex SARS-CoV-2 cleaved Spike protein complex (CPX-5682), 2 copies
- SLC6A19 (Sodium-dependent neutral amino acid transporter B(0)AT1, UniProt Q695T7), 2 copies
- ACE2 (Angiotensin-converting enzyme 2, UniProt Q9BYF1), 2 copies

All protein subunits: ACE2, S, SLC6A19
Disease: Severe acute respiratory syndrome (SARS) [EFO:0000694]: A viral respiratory infection caused by the SARS coronavirus. It is transmitted through close person-to-person contact. It is manifested with high fever, headache, dry cough and myalgias. It may progress to pneumonia and cause death.
PDB structures: 6vsb, 6vxx, 6vyb, 6m17, 6lzg, 6m0j, 6vw1, 7dwx
EMDB maps: EMD-21457, EMD-21374, EMD-21375, EMD-21452, EMD-30039, EMD-30042, EMD-30043, EMD-30046, EMD-30888
Evidence: physical interaction evidence used in manual assertion (ECO:0000353); intact:EBI-25475756
References: PMID 32203189, PMID 32075877, PMID 31987001, PMID 32155444, PMID 15479853, PMID 32132184, PMID 32015508